MCM7: innate immunity interactions
Curated in InnateDB. Organism: Homo sapiens.

APP physically associates with MCM7 (physical association). protein array, PMID 21832049
RNF2 (RING1B) physically associates with MCM7 (physical association). anti bait coimmunoprecipitation, epithelial cell, prostate gland, PMID 24457600
SUZ12 physically associates with MCM7 (physical association). anti bait coimmunoprecipitation, epithelial cell, prostate gland, PMID 24457600